# Valrubicin (USP/INN)
KEGG drug D02697
Also called: Valstar (TN)

Properties
- Formula: C34H36F3NO13
- Exact mass: 723.2139
- Mol weight: 723.64

Efficacy
- Antineoplastic, Topoisomerase II inhibitor

Diseases
- Carcinoma in situ of the urinary bladder

Targets
- TOP2

Interactions
- Drug interaction

Class
- Antineoplastic
- DG01682  Anthracycline antineoplastic

Classification
- Anatomical Therapeutic Chemical (ATC) classification > L ANTINEOPLASTIC AND IMMUNOMODULATING AGENTS > L01 ANTINEOPLASTIC AGENTS > L01D CYTOTOXIC ANTIBIOTICS AND RELATED SUBSTANCES > L01DB Anthracyclines and related substances > L01DB09 Valrubicin
- USP drug classification > Antineoplastics > Molecular Target Inhibitors > Topoisomerase Inhibitors > Valrubicin
- Drug groups > Antineoplastic > DG01682  Anthracycline antineoplastic
- Target-based classification of drugs > Enzymes > Isomerases (EC5) > DNA topoisomerase > TOP2

Comment
- Anthracyclines
- ATC code: L01DB09
- Product: D02697<US>

Cross-references
- CAS: 56124-62-0
- PubChem: 17396864
- LigandBox: D02697
- J-GLOBAL: J86.660A
